OptFlux repository model iJK849: Pentose phosphate pathway
Organism: an organism that the file does not name
1 reaction.

reaction | equation | compartment | EC | gene rule | PMID
TAL_P: transaldolase | s7p + g3p <=> e4p + f6p | compartment p | - | - | -